Text mining of the figure suggests these Homo sapiens genes: GNAQ, GNAS, GNAL, GNA15, GNAT1, WDTC1, BAX, GNAI3, TFRC, CUX1, GNA11, GNAT3, GNAZ, GNAT2, GNAO1, GNAI1, GNAI2, GNA14

Caption: Interaction of gallium with cellular iron metabolism. The potential sites of gallium's interaction with cellular iron metabolism are identified in the bordered boxes. Membrane transport: TfR mediated. In the circulation, gallium(III) is transported and bound to Tf as Tf-Ga and is incorporated into TfR1-expressing cells by TfR1-mediated endocytosis of Tf-Ga complexes. Tf-Ga inhibits cellular iron incorporation by interfering with TfR-mediated uptake of Tf-Fe and the release of Fe from Tf within the endosome. Non-TfR mediated. Low-molecular-weight gallium and iron chelates in the circulation may also be taken up by certain cells through a shared Tf-independent pathway. In this pathway, gallium may enhance cellular iron uptake and vice versa. In cells, gallium can be detected in a low-molecular-weight pool. TfR1 and ferritin mRNA translation: Consistent with the induction of cellular iron deprivation, cells exposed to gallium display an increase in TfR1 mRNA and protein. This results from an increase in IRP-IRE mRNA interaction that leads to increased TfR mRNA translation. RR: Gallium blocks iron incorporation into the R2 subunit and may itself be incorporated into this subunit, rendering it inactive. Gallium also blocks RR enzyme activity more directly through competitive inhibition of substrate binding. This could result from the formation of Ga-ADP/CDP complexes that compete with (Fe)-ADP/CDP binding to the enzyme. The inhibition of RR activity contributes to gallium-induced cell death. Iron-dependent mitochondrial function: Gallium may perturb mitochondrial function by action on the numerous iron-containing proteins present in the citric acid cycle and the electron transport chain (shown in ). Upstream from the mitochondrion (mito), gallium may activate proapoptotic Bax, which translocates to the mitochondria, produces a loss of mitochondrial membrane potential, and the release of cytochrome c and apoptogenic factors to the cytoplasm. This triggers the activation of effector caspases-3 and -7, leading to apoptotic cell death. ADP, adenosine diphosphate; CDP, cytidine diphosphate.
Paper: Iron-Targeting Antitumor Activity of Gallium Compounds and Novel Insights Into Triapine®-Metal Complexes. Christopher R. Chitambar, et al. Antioxid Redox Signal. 2013 Mar 10;18(8):956-972. PMC3557436, FIG. 2
Pathway figure: Interaction of gallium with cellular iron metabolism
